Organism: Streptococcus gordonii (strain Challis / ATCC 35105 / BCRC 15272 / CH1 / DL1 / V288)

Sub-pathway: D-fructose 6-phosphate from N-acetylneuraminate
Step 3 of 5: N-acetylmannosamine-6-phosphate 2-epimerase, gene nanE (SGO_0118), UniProt A8AUI0, EC 5.1.3.9
  an N-acyl-D-mannosamine 6-phosphate => an N-acyl-D-glucosamine 6-phosphate [RHEA:23932]
  aldehydo-N-acetyl-D-mannosamine 6-phosphate => N-acetyl-D-glucosamine 6-phosphate [RHEA:25257]
  Function: Epimerase involved in the degradation of sialic acid. Converts N-acetylmannosamine-6-phosphate (ManNAc-6-P) to N-acetylglucosamine-6-phosphate (GlcNAc-6-P).
  Evidence for the pathway: by sequence model
Step 5 of 5: Glucosamine-6-phosphate deaminase, gene nagB (SGO_1586), UniProt A8AYK4, EC 3.5.99.6
  alpha-D-glucosamine 6-phosphate + H2O = beta-D-fructose 6-phosphate + NH4(+) [RHEA:12172]
  Evidence for the pathway: by sequence model

Pathway: N-acetylneuraminate degradation (amino-sugar metabolism) in Streptococcus gordonii (strain Challis / ATCC 35105 / BCRC 15272 / CH1 / DL1 / V288).
